JHDM3 histone demethylase
Organism: Homo sapiens
Source: UniProt family, family

Members (6):
1. KDM4A, KDM4B, KDM4C, KDM4D, KDM4E, KDM4F